Organism: Streptococcus mutans UA159
Source: RegPrecise 3
Regulator type: RNA regulatory element
Size: 1 genes in 1 operons
Method: comparative genomics reconstruction; positions are relative to the first gene's start codon

Regulated operons:
Operon thiT
  Element: TAAATATCACAAGGA... at -111 (score 77.6)
  thiT (SMU.706c): Substrate-specific component ThiT of thiamin ECF transporter

Regulon: TPP regulon
Biological process: Thiamine biosynthesis
Effector: Thiamine pyrophosphate
Regulator family: RF00059
Regulog: TPP - Streptococcaceae
